Spermidine biosynthesis in Escherichia coli O9:H4 (strain HS)

Class: Amine and polyamine biosynthesis

Sub-pathway: spermidine from putrescine
Step 1 of 1: Polyamine aminopropyltransferase, gene speE (EcHS_A0125), UniProt A7ZW70, EC 2.5.1.16
  S-adenosyl 3-(methylsulfanyl)propylamine + putrescine = S-methyl-5'-thioadenosine + spermidine + H(+) [RHEA:12721]
  Location: Cytoplasm
  Evidence for the pathway: by sequence model
